C5-Branched dibasic acid metabolism in Acinetobacter baumannii ATCC 17978
Subsystem of iACB23LX: Novel high-quality model of A. baumannii ATCC 17978 (BioModels MODEL2309120001), a genome-scale metabolic model of Acinetobacter baumannii ATCC 17978. It holds 3 reactions and 5 genes.

1. Acetolactate synthase, EC 2.2.1.6
   H+ + 2 Pyruvate => (S)-2-Acetolactate + CO2  (cytosol)
   Genes: YP_001083992.1 or (YP_001083598.1 and YP_001083599.1)

2. (R)-2-Methylmalate hydro-lyase (2-methylmaleate-forming)
   (R)-2-Methylmalate; <=> Citracona_c + H2O  (cytosol)
   Genes: YP_001083474.1 or YP_001083475.1

3. 3-methylmalate hydratase, EC 4.2.1.35
   Citracona_c + H2O <=> D-erythro-3-Methylmalate + 2 H+  (cytosol)
   Genes: YP_001083474.1 or YP_001083475.1

Genes: YP_001083992.1, YP_001083598.1, YP_001083599.1, YP_001083474.1, YP_001083475.1